Relations of Homo sapiens NUDT7 in Comparative Toxicogenomics Database, through Pathway Commons
Gene-to-gene relations here were derived automatically, often by joining two papers through a shared chemical. They need not mean that one gene acts on the other.

NUDT7 has its expression controlled by NOG [PMID 27188386]; TGFB1 [PMID 30165855].
NUDT7 is affected by 17beta-estradiol [PMID 30165855, 31614463]; 2,3,7,8-tetrachlorodibenzodioxine [PMID 19465110, 21296121]; 4-\{[(5,5,8,8-tetramethyl-5,6,7,8-tetrahydronaphthalen-2-yl)carbonyl]amino\}benzoic acid [PMID 16982809]; 5-aza-2'-deoxycytidine [PMID 23300844]; Arsenic [PMID 32525701]; Arsenic Trioxide [PMID 27829220]; N(alpha)-methyl-L-tryptophan [PMID 31054353]; Rosiglitazone [PMID 16982809]; Vincristine [PMID 23649840]; aflatoxin B1 [PMID 27153756]; all-trans-retinoic acid [PMID 21934132, 33167477]; benzo[a]pyrene [PMID 20106945, 21569818, 21632981, 32234424]; calcitriol [PMID 16002434]; cisplatin [PMID 23300844, 27392435]; copper(II) sulfate [PMID 19549813]; cyclosporin A [PMID 20106945, 25047351, 25562108]; dicrotophos [PMID 28302478]; dorsomorphin [PMID 27188386]; hydralazine [PMID 17183730]; methylmercury chloride [PMID 23179753, 27188386]; nickel atom [PMID 24768652, 25583101]; nickel sulfate [PMID 22714537]; ozone [PMID 35430440]; paracetamol [PMID 21420995, 29067470]; rotenone [PMID 29955902].
NUDT7 is affected by sulforaphane [PMID 26833863]; temozolomide [PMID 31758290]; trichostatin A [PMID 24935251, 26272509, 27188386]; urethane [PMID 28818685]; valproic acid [PMID 17183730, 19101580, 21427059, 23179753, 25979313, 27188386]; vorinostat [PMID 27188386].